Organism: Chlamydia trachomatis serovar L2 (strain ATCC VR-902B / DSM 19102 / 434/Bu)

Sub-pathway: D-glyceraldehyde 3-phosphate and glycerone phosphate from D-glucose
Step 2 of 4: Glucose-6-phosphate isomerase, gene pgi (CTL0633), UniProt B0B7U7, EC 5.3.1.9
  alpha-D-glucose 6-phosphate = beta-D-fructose 6-phosphate [RHEA:11816]
  Location: Cytoplasm
  Evidence for the pathway: by sequence model

Sub-pathway: D-glyceraldehyde 3-phosphate from glycerone phosphate
Step 1 of 1: Triosephosphate isomerase, gene tpiA (CTL0582), UniProt B0B7P5, EC 5.3.1.1
  D-glyceraldehyde 3-phosphate = dihydroxyacetone phosphate [RHEA:18585]
  Location: Cytoplasm
  Evidence for the pathway: by sequence model

Sub-pathway: pyruvate from D-glyceraldehyde 3-phosphate
Step 1 of 5: Glyceraldehyde-3-phosphate dehydrogenase, gene gap (CTL0767), UniProt B0B879, EC 1.2.1.12
  D-glyceraldehyde 3-phosphate + phosphate + NAD(+) = (2R)-3-phospho-glyceroyl phosphate + NADH + H(+) [RHEA:10300]
  Location: Cytoplasm
  Evidence for the pathway: curator inference
Step 2 of 5: Phosphoglycerate kinase, gene pgk (CTL0062), UniProt B0B8R9, EC 2.7.2.3
  (2R)-3-phosphoglycerate + ATP = (2R)-3-phospho-glyceroyl phosphate + ADP [RHEA:14801]
  Location: Cytoplasm
  Evidence for the pathway: by sequence model
Step 3 of 5: 2,3-bisphosphoglycerate-dependent phosphoglycerate mutase, gene gpmA (CTL0091), UniProt B0B8U8, EC 5.4.2.11
  (2R)-2-phosphoglycerate = (2R)-3-phosphoglycerate [RHEA:15901]
  Function: Catalyzes the interconversion of 2-phosphoglycerate and 3-phosphoglycerate.
  Evidence for the pathway: by sequence model
Step 4 of 5: Enolase, gene eno (CTL0850), UniProt B0B8G1, EC 4.2.1.11
  (2R)-2-phosphoglycerate = phosphoenolpyruvate + H2O [RHEA:10164]
  Cofactors: Mg(2+)
  Location: Cytoplasm. Secreted. Cell surface
  Evidence for the pathway: by sequence model
Step 5 of 5: Pyruvate kinase, gene pyk (CTL0586), UniProt B0B7Q0, EC 2.7.1.40
  pyruvate + ATP = phosphoenolpyruvate + ADP + H(+) [RHEA:18157]
  Cofactors: Mg(2+), K(+)

Pathway: glycolysis (carbohydrate degradation) in Chlamydia trachomatis serovar L2 (strain ATCC VR-902B / DSM 19102 / 434/Bu).
